PEX3 (SGD:S000002737)
GO-CAM causal activity model. Organism: Saccharomyces cerevisiae S288C.

Annotated activities:
- PEX3 acts in ER-dependent peroxisome organization [PMID 17646399, PMID 20427571]
- PEX3 acts in protein import into peroxisome membrane [PMID 10637226]
- PEX3 acts in peroxisome inheritance [PMID 19948495]
- PEX3 has protein binding; input PEX19 [PMID 9418908]
- PEX3 has protein-macromolecule adaptor activity [PMID 23900285]
- PEX3 has protein-membrane adaptor activity; part of protein targeting to peroxisome (part of peroxisome inheritance) [PMID 42054201]
Other statements:
- PEX3 (located in endoplasmic reticulum) [PMID 16009135]
- PEX3 (located in peroxisomal membrane) [PMID 1894692]
- PEX3 (located in peroxisome) [PMID 23900285]